PLIN2 (perilipin 2)
Signalling relations curated in SPIKE. Organism: Homo sapiens.

Interacts with: MAPK10 (Y2H) [PMID 18624398]